ARHGAP27P1-BPTFP1-KPNA2P3 (Homo sapiens): relations recorded in Comparative Toxicogenomics Database

ARHGAP27P1-BPTFP1-KPNA2P3 is affected by N,N-diethyl-m-toluamide [PMID 28991164]; aristolochic acid A [PMID 33212167]; fipronil [PMID 28991164].